Complexity of microenvironment-mediated drug resistance
The complexity of microenvironment-mediated drug resistance. Inna V. Fedorenko, et al. Genes Cancer. 2015 Sep;6(9-10):367-368. PMC4633163, F1

Upon treatment, BRAF inhibitors have a direct effect on both melanoma cells and fibroblasts. In fibroblasts, paradoxical ERK activation leads to activation of fibroblasts and secretion of HGF. In melanoma cells, BRAF inhibition leads to secretion of TGF-β, deposition of fibronectin and upregulation of integrin signaling. Melanoma-derived TGF-β stimulates fibroblasts to secrete NRG1 and deposit more fibronectin. Taken together, activated adhesion signaling amplifies receptor tyrosine kinase activity in the context of fibroblast-secreted growth factors, ultimately converging on the PI3K/AKT pathway.

Automatic matches of the figure's words to Homo sapiens gene names (unchecked): ACTA1, EPHB2, MAPK1, MAPK3, MAP2K7, MAP2K1, MAP2K2, RAF1, ITGA1, ITGA10, ITGA11, ITGA2, ITGA2B, ITGA3, ITGA4, ITGA5, ITGA6, ITGA7, ITGA8, ITGA9, ITGAD, ITGAE, ITGAL, ITGAM, ITGAV, ITGAX, ITGB1, ITGB2, ITGB3, ITGB4, ITGB5, ITGB6, ITGB7, ITGB8, ITGBL1, AKT1, AKT2, AKT3, PIK3CA, PIK3CB, PIK3CD, PIK3CG, PIK3R3, PIK3R4, PIK3R5, PIK3R6, PIK3R1, PIK3R2, EGFR
